SynGO synapse annotation of Cnn3
GO-CAM causal activity model. Organism: Rattus norvegicus.
Rationale: Fig.2: "Calponin and caldesmon immunoreactivity are postsynaptic." - "(a-c) Calponin-immunolabelling is particularly enriched in dendritic spines (Sp) where it is localised between the sacks of the spine apparatus (large arrow), and in the plasma membrane of neurones such as the cell cortex (small arrows) and the post-synaptic density (white arrow). Acidic Cp-immunoreactivity is present as scattered deposits in the subsynaptic web of both asymmetric (b) and symmetric (c) synapses suggesting that the function of this protein is not dependent on the type of synapses.". Experimental description: - "For electron microscopy adult male Wistar rats (220-250 g) were perfused..." - Although the paper states Calponin, there are 3 calponin gene paralogs. The antibody used in this paper is traced back to PMID:10457177 where the antibody was raised to peptide 'EYPDEYPREYQYGDDQ' that is derived of Calponin-3. In addition Calponin-3 expression seems restricted to the CNS whereas Calponin-1 and 2 are expressed in smooth muscle and non-muscle cells, respectively (see PMID:17768079).

Annotated activities:
1. activity of Cnn3 [PMID 11134639]
   occurs in: postsynapse (part of glutamatergic synapse (part of hippocampal formation)) [PMID 11134639]

Gene products: Cnn3